OptFlux repository model iCyp752: C4 photosynthetic carbon assimilation cycle, NAD-ME type
Organism: an organism that the file does not name
2 reactions.
The model file names no subsystems; reactions are grouped by the subsystem or pathway that their identifiers have in BiGG, VMH, KEGG or MetaCyc, so a group may be only a fragment of its pathway.

1. L-alanine transport via diffusion (extracellular to periplasm) (rxn08104)
   L-Alanine [extracellular] ⇌ L-Alanine [periplasm]

2. L-aspartate transport via diffusion (extracellular to periplasm) (rxn08170)
   L-Aspartate [extracellular] ⇌ L-Aspartate [periplasm]